HBS1L: innate immunity interactions
Curated in InnateDB. Organism: Homo sapiens.

- APP physically associates with HBS1L (physical association). protein array, PMID 21832049